hoxc8a (ZFIN:ZDB-GENE-990415-114)
Organism: Danio rerio
Type: Gene Ontology causal activity model

Annotated activities:
- hoxc8a acts causally upstream of or within endocrine pancreas development [genetic interaction: PMID 15358764]
- hoxc8a acts causally upstream of or within embryonic pectoral fin morphogenesis [genetic interaction: PMID 15358764]
- hoxc8a acts causally upstream of or within exocrine pancreas development [genetic interaction: PMID 15358764]